MNXR96707: Choline, sodium cotransport

Reaction: Na(+) (MNXM27) [side 1] + choline (MNXM90) [side 1] = Na(+) (MNXM27) [side 2] + choline (MNXM90) [side 2]
Mass and charge balanced. Transport between compartments.
Compounds:
- Na(+) (MNXM27; chebi:29101), Na, charge 1, SMILES [Na+]
- choline (MNXM90; chebi:15354), C5H14NO, charge 1, SMILES C[N+](C)(C)CCO

The same reaction in each source database:
- BiGG CHOLt4 (Choline, sodium cotransport): Choline C5H14NO [cytosol] + Sodium [cytosol] = Choline C5H14NO [extracellular] + Sodium [extracellular]
- BiGG CHOLt4ipp (Choline sodium cotransport): Choline C5H14NO [cytosol] + Sodium [cytosol] = Choline C5H14NO [periplasm] + Sodium [periplasm]
- MetaCyc ACH1-RXN: choline [outside] + Na+ [outside] => choline [inside] + Na+ [inside]
- ModelSEED rxn19034 (ACH1-RXN.ce): Choline [outside] + Na+ [outside] = Choline [inside] + Na+ [inside]
- VMH CHOLt4: Sodium [extracellular] + Choline [extracellular] => Sodium [cytosol] + Choline [cytosol]
